Gprin1 (MGI:MGI:1349455)
GO-CAM causal activity model. Organism: Mus musculus.

Annotated activities:
- Gprin1 acts causally upstream of or within neuron projection development [direct assay: PMID 10480904]
- Gprin1 has phosphoprotein binding [direct assay: PMID 10480904]
Other statements:
- Gprin1 (located in plasma membrane) [direct assay: PMID 10480904]